L-threonine biosynthesis in Yersinia pseudotuberculosis serotype IB (strain PB1/+)

Class: Amino-acid biosynthesis

Sub-pathway: L-threonine from L-aspartate
Step 4 of 5: Homoserine kinase, gene thrB (YPTS_0627), UniProt B2K3L2, EC 2.7.1.39
  L-homoserine + ATP = O-phospho-L-homoserine + ADP + H(+) [RHEA:13985]
  Location: Cytoplasm
  Evidence for the pathway: by sequence model
